Rimsulfuron: biotransformation pathway (enviPath, EAWAG-SOIL)

Rimsulfuron degraded rapidly in the soil under aerobic conditions, declining to less than 47 % and 52 % of applied radioactivity (AR) after 10 days in the pyridine and pyrimidine labels, respectively. The primary degradation pathway for rimsulfuron in soil is the bridge-contraction reaction to form IN-70941 and IN-70942. A secondary degradation pathway is the cleavage of sulfonylurea linkage to form INE9260 (major metabolite), and the minor metabolites IN-T5831 and IN-J290. IN-70941, IN- 70942 and IN-E9260 were identified as the principal degradation products. IN-70941 increased to a maximum amount of 54 % (pyridine label) and 55 % (pyrimidine label) AR at 2 months. The formation of IN-70942 was observed after approximately 10 days of incubation and increased to 20 % and 24 % AR after 12 months for the pyridine and pyrimidine labels, respectively. IN-E9260 (pyridine label only) reached a maximum level of approximately 16 % AR. IN-J290 and IN-T5831 (pyrimidine label only) were detected as minor metabolites (< 10 % AR).